ginger extract
Mus musculus, Comparative Toxicogenomics Database, MeSH C000713927

Ginger extract results in decreased secretion of protein:
- Il10, Il13, Il4, Il5, Il6 (PMID 25063389)

Ginger extract results in increased secretion of protein:
- Il2, INFG (PMID 25063389)
